Endothelins
Signed pathway graph from NCI-PID. Organism: Homo sapiens.

- GTP activates or gives rise to (+) PAK1; GDP; HRAS/GTP
- Fibroblast activates or gives rise to (+) PAK1; AKT1
- Fibroblast activates transcription of (+) MMP1; COL1A2; CYSLTR1; CYSLTR2; COL3A1
- ETB receptor/Endothelin-1 is a complex of EDN1, EDNRB
- ETB receptor/Endothelin-1 activates or gives rise to (+) SLC9A3
- ETB receptor/Endothelin-1 activates transcription of (+) COL1A2
- ETB receptor/Endothelin-1/Gq/GTP is a complex of GTP, Gq family/GDP, ETB receptor/Endothelin-1
- ETA receptor/Endothelin-1 is a complex of EDN1, EDNRA
- ETA receptor/Endothelin-1 activates or gives rise to (+) SLC9A1; PAK1; AKT1; Ca ++; JAK2
- ETA receptor/Endothelin-1 activates transcription of (+) COL1A2; CYSLTR1; CYSLTR2; COL3A1
- ETA receptor/Endothelin-1 represses transcription of (-) MMP1
- ETA receptor/Endothelin-1/Gq/GTP is a complex of GTP, Gq family/GDP, ETA receptor/Endothelin-1
- ETA receptor/Endothelin-1/Gq/GTP activates or gives rise to (+) MAPK8
- AKT1 promotes (+) positive regulation of muscle contraction (process)
- ETB receptor/Endothelin-2 is a complex of EDN2, EDNRB
- ETA receptor/Endothelin-2 is a complex of EDN2, EDNRA
- ETB receptor/Endothelin-3 is a complex of EDN3, EDNRB
- ETA receptor/Endothelin-3 is a complex of EDN3, EDNRA
- ETA receptor/Endothelin-1/G12/GTP is a complex of GTP, G12/GDP, ETA receptor/Endothelin-1
- ETA receptor/Endothelin-1/G12/GTP activates or gives rise to (+) Rho Family GTPase-active
- ETB receptor/Endothelin-1/Gi/GTP is a complex of GTP, Gai/GDP, ETB receptor/Endothelin-1
- ETB receptor/Endothelin-1/Gi/GTP suppresses (-) cAMP biosynthetic process (process)
- ETA receptor/Endothelin-1/Gs/GTP is a complex of GTP, Gs family/GDP, ETA receptor/Endothelin-1
- ETA receptor/Endothelin-1/Gs/GTP activates or gives rise to (+) Adenylyl Cyclase
- Adenylyl Cyclase promotes (+) cAMP biosynthetic process (process)
- HRAS/GDP activates or gives rise to (+) GDP; HRAS/GTP
- PI-4-5-P2 activates or gives rise to (+) IP3; DAG
- IP3 activates or gives rise to (+) Ca ++
- Ca ++ inhibits (-) Ca ++
- ETA receptor/Endothelin-1/Gq/GTP/PLC beta is a complex of PLC beta, ETA receptor/Endothelin-1/Gq/GTP
- ETA receptor/Endothelin-1/Gq/GTP/PLC beta activates or gives rise to (+) DAG
- ETB receptor/Endothelin-1/Gq/GTP/PLC beta is a complex of PLC beta, ETB receptor/Endothelin-1/Gq/GTP
- ETB receptor/Endothelin-1/Gq/GTP/PLC beta activates or gives rise to (+) DAG; MAPK14
- DAG activates or gives rise to (+) Typical PKCs
- Typical PKCs activates or gives rise to (+) HRAS/GTP
- HRAS/GTP activates or gives rise to (+) RAF1
- RAF1 activates or gives rise to (+) MEK1-2-active
- RAC1/GDP activates or gives rise to (+) GDP; PAK1
- PAK1 promotes (+) positive regulation of muscle contraction (process)
- GDP is released or formed from G12/GDP, Gai/GDP, Gs family/GDP, ETA receptor/Endothelin-1, GTP, Gq family/GDP, ETB receptor/Endothelin-1
- response to oxidative stress activates or gives rise to (+) Rho Family GTPase-active; SLC9A1
- Arachidonic acid promotes (+) arachidonic acid secretion (process)
- ERK1-2 activates or gives rise to (+) ERK1-2-active
- K + inhibits (-) PLA2G4A
- MEK1-2 activates or gives rise to (+) MEK1-2-active
- MEK1-2-active activates or gives rise to (+) ERK1-2-active; PLA2G4A
- ERK1-2-active activates transcription of (+) FOS
- ERK1-2-active promotes (+) regulation of vascular smooth muscle contraction (process)
- Rho family GTPase activates or gives rise to (+) Rho Family GTPase-active
- Rho Family GTPase-active activates or gives rise to (+) MAPK8
- Ca2+ activates or gives rise to (+) SLC9A3; PLA2G4A
- PLA2G4A promotes (+) arachidonic acid secretion (process)
- p130Cas/CRK/Src/PYK2 is a complex of Ca2+, Typical PKCs, PTK2B, CRK, SRC, p130Cas
- p130Cas/CRK/Src/PYK2 activates or gives rise to (+) MAPK8
- MAPK8 activates transcription of (+) JUN; TRPC6
- TRPC6 activates or gives rise to (+) Ca2+

Genes (28): AKT1, BCAR1, COL1A2, COL3A1, CRK, CYSLTR1, CYSLTR2, EDN1, EDN2, EDN3, EDNRA, EDNRB, FOS, HRAS, JAK2, JUN, MAPK14, MAPK8, MMP1, PAK1, PLA2G4A, PTK2B, RAC1, RAF1, SLC9A1, SLC9A3, SRC, TRPC6